Pathway figure: Main mediators of NVC responses to distinct cortical afferent pathways
Paper: Neuronal networks and mediators of cortical neurovascular coupling responses in normal and altered brain states. C. Lecrux, et al. Philos Trans R Soc Lond B Biol Sci. 2016 Oct 5;371(1705):20150350. PMC5003852, F3

Caption: Main mediators of NVC responses to distinct cortical afferent pathways. Various cell types contribute to the changes in diameter of the cortical microvessels that lead to the haemodynamic response. Depending on the subcortical pathway, pyramidal cells act directly through COX-2 derived PGE2 or indirectly by releasing glutamate (Glu) that then acts on perivascular astrocytes and GABA interneurons. GABA released from different subtypes of interneurons, depending on the afferent input, modulates pyramidal cell activity through GABA-A receptor activation. Astrocytes can dilate microvessels by releasing EETs and activation of BK channels, with subsequent activation of Kir channels in smooth muscle cells. The black line shows the known contribution of mediators, the dotted line indicates that these mediators have not been fully characterized (BF) or that their role remains ambiguous (LC), and the interrupted line indicated no involvement in the NVC response (BF). Other mediators or modulators have been identified depending on the pathway, and involvement of endothelial pathways is not illustrated.
